clathrin interactor 1
KEGG ortholog K24721
Symbol: CLINT1, EPN4

[Functional classification]
KEGG Orthology (KO) > Brite Hierarchies > Protein families: genetic information processing > Membrane trafficking
Membrane trafficking > Endosome - Golgi transport > Others > Others

[Genes in model organisms]
Homo sapiens (human): CLINT1
Mus musculus (house mouse): Clint1
Drosophila melanogaster (fruit fly): lqfR
Rattus norvegicus (rat): Clint1
Danio rerio (zebrafish): clint1b, clint1a

[References]
Wasiak S et al. Enthoprotin: a novel clathrin-associated protein identified through subcellular proteomics. J Cell Biol 158:855-62 (2002) doi:10.1083/jcb.200205078
